mapk3 (ZFIN:ZDB-GENE-040121-1)
Organism: Danio rerio
Type: Gene Ontology causal activity model

Annotated activities:
- mapk3 acts causally upstream of or within central nervous system projection neuron axonogenesis [PMID 22566537]
- mapk3 acts causally upstream of or within brain development [PMID 22566537]
- mapk3 acts causally upstream of or within eye development [PMID 22566537]
- mapk3 acts causally upstream of or within chordate embryonic development [PMID 17999625]